# fumarate hydratase
EC 4.2.1.2
Class: Lyases > Carbon-oxygen lyases > Hydro-lyases
Systematic name: (S)-malate hydro-lyase (fumarate-forming)
Also called: fumarase; L-malate hydro-lyase; (S)-malate hydro-lyase

[Reaction]
  (S)-malate = fumarate + H2O

[Reactions in KEGG]
  (S)-Malate <=> Fumarate + H2O (R01082)

[Substrates]
  (S)-malate

[Products]
  fumarate; H2O

[Pathways]
  Citrate cycle (TCA cycle) (map00020)
  Pyruvate metabolism (map00620)
  Carbon fixation pathways in prokaryotes (map00720)
  Metabolic pathways (map01100)
  Biosynthesis of secondary metabolites (map01110)
  Microbial metabolism in diverse environments (map01120)

[Orthologs]
  fumarate hydratase subunit beta (fumB, K01678)
  fumarate hydratase subunit alpha (fumA, K01677)
  fumarate hydratase E (fumE, K01774): E. coli fumE
  fumarate hydratase D (fumD, K01675): E. coli fumD
  fumarate hydratase, class I (fumA, fumB, K01676): E. coli fumA, fumB
  fumarate hydratase, class II (fumC, FH, K01679): human FH; budding yeast FUM1; Arabidopsis FUM1, FUM2; E. coli fumC

[History]
  EC 4.2.1.2 created 1961

[References]
  Alberty RA. Fumarase. In: Boyer PD, Lardy H, Myrback K (eds). The Enzymes. 2nd ed. Vol. 5. New York: Academic Press; 1961. p. 531-544.
  KANAREK L and HILL RL. THE PREPARATION AND CHARACTERIZATION OF FUMARASE FROM SWINE HEART MUSCLE. J Biol Chem 239:4202-6 (1964) PMID:14247669
